Possible effects of activation of STING signaling in tumor cells
STING Signaling in Cancer Cells: Important or Not?. Olga Sokolowska, et al. Arch Immunol Ther Exp (Warsz). 2018;66(2):125-132. PMC5851689, F2

Possible effects of activation of STING signaling in tumor cells. Activation of STING pathway in tumor cells can lead to secretion of chemokines CCL5 and CXCL10 that promote infiltration of NK cells and T cells into tumor. STING-mediated signaling induces expression of ligands NKG2DL on tumor cells that participate in activation of NK cells and induction of antitumor response. On the other hand it promotes also the expression of PD-L1 that plays a major role in suppressing the function of T cells. Cancer cells can also secrete type I IFNs that activate DCs to facilitate the priming of cytotoxic T cells. STING pathway activation may also lead to cancer cell death. The figure was prepared using Servier Medical Art (http://www.servier.com)
